a 2-[(1R,2S)-2-methylcyclopropyl]-4,5-dihydro-1,3-thiazole-4-carboxyl--[L-cysteinyl-carrier protein] (cpd48829) in ModelSEED biochemistry

formula C22H35N4O9PR2S2, charge 0; SMILES *[NH2+][C@@H](COP(=O)([O-])OCC(C)(C)[C@@H](O)C(=O)NCCC(=O)NCCSC(=O)C1CSC([C@@H]2C[C@@H]2C)=N1)C(*)=O

MetaCyc Methylcyclopropyl-dihydro-thiazole-4-carboxyl-PCP

Formed in:
- CPD-12087 + a (1R,2S)-2-methylcyclopropane-1-carboxyl-ACPI domain within [CurA pks] <=> H2O + H+ + a holo ACPI domain within [CurA pks] + a 2-[(1R,2S)-2-methylcyclopropyl]-4,5-dihydro-1,3-thiazole-4-carboxyl--[L-cysteinyl-carrier protein] (rxn57865)
Consumed in:
- NADPH + 2 H+ + Malonyl-CoA + a holo acp domain within [CurG pks] + a 2-[(1R,2S)-2-methylcyclopropyl]-4,5-dihydro-1,3-thiazole-4-carboxyl--[L-cysteinyl-carrier protein] <=> NADP + CoA + CO2 + ACP + curacin intermediate-[CurG pks] (rxn58144)